A biochemical reaction

## Equation
Glutathione + H2O <=> Cys-Gly + L-Glutamate

## Compounds
  H2O (C00001, H2O)
  L-Glutamate (C00025, C5H9NO4)
  Glutathione (C00051, C10H17N3O6S)
  Cys-Gly (C01419, C5H10N2O3S)

## Substrate-product pairs
  Glutathione / Cys-Gly (RC00064)
  L-Glutamate / Glutathione (RC00090)

## Pathways
  Glutathione metabolism (map00480)
  Metabolic pathways (map01100)

Name of this reaction: glutathione gamma-glutamylaminopeptidase
KEGG reaction R00494

## Enzymes
  glutathione gamma-glutamate hydrolase (EC 3.4.19.13)

## Orthologs
  gamma-glutamyltranspeptidase / glutathione hydrolase (ggt, K00681): human GGT6, GGT1, GGT7, GGT5; budding yeast ECM38; E. coli ggt
  gamma-glutamyltranspeptidase / glutathione hydrolase / leukotriene-C4 hydrolase (GGT1_5, CD224, K18592): human GGT2, GGT1, GGT5; Arabidopsis GGT3, GGT4, GGT1, GGT2

## Cross-references
  RHEA: 28810
